fructan degradation locus of Bacillus subtilis (PUL0569)

Experimentally studied polysaccharide utilization locus (dbCAN-PUL).
Substrate: fructan
Direction: degradation
Organism: Bacillus subtilis
Genome: NC_000964.3, 3536012-3540727
Loci: sacB-yveB-yveA
Evidence: clone and expression, enzyme activity assay, Northern Blot
PMID: 11739774
CAZyme families: GH32,GH68_1
Paper: yveB, Encoding endolevanase LevB, is part of the sacB-yveB-yveA levansucrase tricistronic operon in Bacillus subtilis. 11739774, Microbiology (Reading). 2001 Dec;147(Pt 12):3413-9. doi: 10.1099/00221287-147-12-3413.

Transcription of sacB, yveB and yveA, three clustered genes on the Bacillus subtilis chromosome, is simultaneously induced by sucrose. Northern blotting analyses with specific probes showed three distinct mRNAs: a monocistronic 1.7 kb sacB mRNA, a bicistronic 3.3 kb sacB-yveB mRNA and a tricistronic 4.9 kb sacB-yveB-yveA mRNA. These results indicate that sacB, encoding levansucrase, is the proximal gene of a sucrose-inducible operon that includes the two other genes. The yield of the full-length transcript is lower than that of the bicistronic transcript, whose yield is itself lower than that of the monocistronic transcript. This suggested that the 3' terminal parts of sacB and yveB genes worked as internal terminator structures. The protein encoded by yveB, which remains anchored to the membrane, displays an endolevanase activity, which, coupled with exolevanase activity of SacB, leads to a complete degradation of levan, a branched fructosyl polymer. It is proposed to rename yveB as levB.

Genes in order:

BSU_34450 (sacB), 1-1422 (+): CAZyme, GH68_1
BSU_34460 (levB), 1496-3046 (+): CAZyme, GH32
BSU_34470 (aspP), 3154-4716 (+): transporter, TC 2.A.3.11.1
BSU_34480, 4706-4716 (+): signal transduction protein, TetR_N